GUF1 (Homo sapiens): relations recorded in Comparative Toxicogenomics Database
Pathway Commons computed the links between genes from records about chemicals. Many just mean that two genes share a chemical or a treatment in the cited papers.

GUF1 is affected by CGP 52608 [PMID 28238834]; Lactic Acid [PMID 30851411]; Resveratrol [PMID 23557933]; acrolein [PMID 32699268]; all-trans-retinoic acid [PMID 33167477]; alpha-pinene [PMID 32699268]; atrazine [PMID 22378314]; benzo[a]pyrene [PMID 26238291]; cobalt dichloride [PMID 19320972]; doxorubicin [PMID 29803840]; leflunomide [PMID 28988120]; methyl methanesulfonate [PMID 23649840]; ozone [PMID 32699268]; paracetamol [PMID 21420995, 26690555, 33387578]; perfluorononanoic acid [PMID 32588087]; quercetin [PMID 21632981]; quinolin-8-ol [PMID 21632981]; ribonucleotide; silicon dioxide [PMID 25351596]; sunitinib [PMID 31533062]; temozolomide [PMID 31758290]; urethane [PMID 28818685]; valproic acid [PMID 28001369, 29154799]; volatile organic compound [PMID 32699268].
GUF1 is in a complex with RORA.